ecopipam
Homo sapiens, Comparative Toxicogenomics Database, MeSH C058081

Ecopipam results in decreased activity of protein:
- ACHE (PMID 33844597)
